Fatty acid biosynthesis in Prochlorococcus marinus (strain SARG / CCMP1375 / SS120)

Class: Lipid metabolism

Member: Acyl carrier protein, gene acpP (Pro_1768), UniProt Q7V9R0
  Location: Cytoplasm
  Function: Carrier of the growing fatty acid chain in fatty acid biosynthesis.
  Evidence for the pathway: by sequence model
Member: Beta-ketoacyl-[acyl-carrier-protein] synthase III, gene fabH (Pro_0158), UniProt Q7VE55, EC 2.3.1.180
  malonyl-[ACP] + acetyl-CoA + H(+) = 3-oxobutanoyl-[ACP] + CO2 + CoA [RHEA:12080]
  Location: Cytoplasm
  Evidence for the pathway: by sequence model
